Possible Homo sapiens genes, matched automatically to the figure's text: BAMBI, SMAD4, SMAD1, IFNG, RBX1, CUL1, THBS1, SKP1, LTBP1, RHOA, FST, NODAL

Caption: The TGFβ signaling pathway. Genes down-regulated in NFPAs are shown in green, while up-regulated genes are in red.
Paper: Microarray Technology Reveals Potentially Novel Genes and Pathways Involved in Non-Functioning Pituitary Adenomas. X Qiao, et al. Balkan J Med Genet. 2016 Dec 1;19(2):5-16. PMC5343325, Figure 4
Pathway figure: TGFB signaling pathway
